YNCQ0025W (SGD:S000007336)
GO-CAM causal activity model. Organism: Saccharomyces cerevisiae S288C.

Annotated activities:
- YNCQ0025W acts in mitochondrial translational elongation [curator inference: PMID 9023104]
- YNCQ0025W has triplet codon-amino acid adaptor activity [match to sequence model: PMID 9023104]
Other statements:
- YNCQ0025W (located in mitochondrion) [curator inference: PMID 9023104]